Organism: Homo sapiens

Regulation collected from pathway and interaction resources:
- PHKA1 (Phosphorylase b kinase regulatory subunit alpha, skeletal muscle isoform) activates [this gene product] [PhosphoSite, Wang; PMID 16887929, 21668450, 27660393]
- PHKG1 (Phosphorylase b kinase gamma catalytic chain, skeletal muscle/heart isoform) activates [this gene product] [HPRD, PhosphoPoint, PhosphoSite, Wang, phosphoELM; PMID 17081983, 9362479]
- PHKG2 (Phosphorylase b kinase gamma catalytic chain, liver/testis isoform) activates [this gene product] [HPRD, PhosphoPoint, PhosphoSite, Wang, phosphoELM; PMID 17081983, 9362479]
- Signalling regulators without a cited paper, each activates [this gene product]: CALM1, CALM2, CALM3, CALML3, CALML5, PHKB [Wang]; CALML6 [KEGG, Wang]; PHKA2 [Cui2007, Wang]; RIPK3 [KEGG]
- Signalling regulators without a cited paper, each acts on [this gene product]: LMTK2 [HPRD, PhosphoSite, iPTMnet, phosphoELM]
- Phosphorylation at Ser15 by PHKG1 [HPRD, KEA, PhosphoSite, phosphoELM; PMID 17081983, 9362479]; PHKG2 [HPRD, KEA, PhosphoSite, phosphoELM; PMID 17081983, 9362479]; PHKA1 [PhosphoSite]; LMTK2 [HPRD, PhosphoSite, phosphoELM]
- Binding partners, no direction known: ACTN1 [HPRD, SPIKE; PMID 12211109, 16713569]; PPP1R3B [HINT, HuRI, IntAct; PMID 33961781, 32296183]; PYGL [HINT, HuRI, IntAct; PMID 25910212, 33961781, 25416956, 32296183]

Intercellular roles and location: ecm, extracellular, intracellular
NetPath pathways: Epidermal growth factor receptor (EGFR)

Target: PYGB
Identifier: P11216
Protein name: Glycogen phosphorylase, brain form